Reaction: an electron-transfer quinol (MNXM162252) + 2-Oxo acid (MNXM730326) = an electron-transfer quinone (MNXM2824) + (R)-2-Hydroxyacid (MNXM729444)
Not balanced or not checked.
Compounds:
- an electron-transfer quinol (MNXM162252; metacycM:ETR-Quinols), C6H2O2*4, charge 0, SMILES [*]C1=C([*])C(O)=C([*])C([*])=C1O
- 2-Oxo acid (MNXM730326; seedM:cpd11625), C2O3*, charge -1, SMILES [*]C(=O)C(=O)[O-]
- an electron-transfer quinone (MNXM2824; metacycM:ETR-Quinones), C6O2*4, charge 0, SMILES [*]C1=C([*])C(=O)C([*])=C([*])C1=O
- (R)-2-Hydroxyacid (MNXM729444; seedM:cpd12118), C2H2O3*, charge -1, SMILES [*][C@@H](O)C(=O)[O-]

The same reaction in each source database:
- ModelSEED: (R)-2-Hydroxyacid + ETR-Quinones = 2-Oxo acid + ETR-Quinols

Names: D-2-hydroxyacid dehydrogenase (quinone)
EC numbers: 1.1.5.10 (D-2-hydroxyacid dehydrogenase (quinone))
Source identifiers: ModelSEED rxn48157
MetaNetX MNXR187838
